# acs-yjcHG

Organism: Escherichia coli K-12 MG1655
Source: RegulonDB 14.5
Location: 4283253-4287371, reverse strand
Promoter sequences: the transcription start is the capital letter

Genes in order:
1. acs (b4069): acetyl-CoA synthetase (AMP-forming)
2. yjcH (b4068): DUF485 domain-containing inner membrane protein YjcH
3. actP (b4067): acetate/glycolate:cation symporter

Transcription units:
- actP, from promoter actPp (sigma54), start -33 from actP, sequence gatctcctttgttctcaccggtatctacatctggcgggcgaacggcgaattcgaccgtctTaataatgaagtcctgcatga. Unrated evidence.
- yjcH, actP; repressed by [2Fe-2S] cluster. Weak evidence, PMID 37026477.
- acs, yjcH, actP, from promoter acsp1 (sigma70), start -224 from acs, sequence aataaccacactgtgaatgttgtctttaatcaattgtaagtgcatgtaaaataccactttAgagttagtcagtatcttcct; repressed by IHF, Fis. Strong evidence, PMID 10894724, 14563880, 8997713, 30810277, 33417680.
- acs, yjcH, actP, from promoter acsp2 (sigma70), start -20 from acs, sequence atactaaacaaaactgccaatacccctacatttaacgcttatgccacatattattaacatCctacaaggagaacaaaagca; activated by CRP-cyclic-AMP; repressed by IHF, Fis. Strong evidence, PMID 10894724, 14563880, 30810277, 33417680, 8997713, 29193870.
- acs, yjcH, actP, from promoter acsp (sigma38), start -20 from acs, sequence atactaaacaaaactgccaatacccctacatttaacgcttatgccacatattattaacatCctacaaggagaacaaaagca; activated by CRP-cyclic-AMP; repressed by IHF, Fis. Strong evidence, PMID 10894724, 14563880, 30810277, 33417680, 8997713, 29193870.
